Regulator: SIN3
Species: Saccharomyces cerevisiae S288C
Database: Saccharomyces Genome Database
Regulator gene: YOL004W, transcriptional regulator SIN3

Activated targets (2):
- CTT1 (YGR088W), catalase T: Northern assay, cellular response to heat
- ALD3 (YMR169C), aldehyde dehydrogenase (NAD(+)) ALD3: Northern assay, cellular response to heat
